Pathway figure: Investigation of Tongqiao Huashuan Granules’ effect on hippocampal neuron autophagy in vascular dementia rats via the PI3K/Akt-mTOR signaling pathway using network pharmacology and experimental validation
Paper: Investigation of Tongqiao Huashuan Granules’ effect on hippocampal neuron autophagy in vascular dementia rats via the PI3K/Akt-mTOR signaling pathway using network pharmacology and experimental validation. Xiaoqu Jiang, et al. Front Neurol. 2025;16(NA). PMC11968393, F10
Text mining of the figure suggests these Homo sapiens genes: PIK3CA, PIK3CB, PIK3CD, PIK3CG, PIK3R3, PIK3R4, PIK3R5, PIK3R6, PIK3R1, PIK3R2, MTOR, TSC2, RPTOR, AKT1, AKT2, AKT3

Caption: The diagram illustrates that THg inhibit autophagy in hippocampal neuronal cells of VD rats by activating the PI3K/AKT/mTOR signalling pathway, thereby ameliorating cognitive dysfunction in VD rats
